One subsystem of iRC1080, a genome-scale metabolic model of Chlamydomonas reinhardtii: 19 reactions and 14 genes.

1. Dihydroxy-acid dehydratase (2,3-dihydroxy-3-methylpentanoate), EC 4.2.1.9
   (R)-2,3-Dihydroxy-3-methylpentanoate => (S)-3-Methyl-2-oxopentanoate + H2O  (cytosol)
   Genes: CRv4_Au5_s4_g11753_t1
   Rhea 27694, 27696; KEGG R05070; MetaNetX MNXR97359

2. Dihydroxy-acid dehydratase (2,3-dihydroxy-3-methylbutanoate), EC 4.2.1.9
   (R)-2,3-Dihydroxy-3-methylbutanoate => 3-Methyl-2-oxobutanoate + H2O  (cytosol)
   Genes: CRv4_Au5_s4_g11753_t1
   Rhea 24810, 24811; KEGG R04441; MetaNetX MNXR97358

3. 2-isopropylmalate synthase, EC 2.3.3.13
   3-Methyl-2-oxobutanoate + Acetyl-CoA + H2O => 3-Carboxy-3-hydroxy-4-methylpentanoate + CoA + H+  (cytosol)
   Genes: CRv4_Au5_s6_g12572_t1
   Rhea 21527, 21525; KEGG R01213; MetaNetX MNXR100879

4. 2-isopropylmalate hydratase, EC 4.2.1.33
   2-Isopropylmaleate + H2O <=> 3-Carboxy-3-hydroxy-4-methylpentanoate  (cytosol)
   Genes: CRv4_Au5_s1_g1060_t1 and CRv4_Au5_s6_g12448_t1
   Rhea 16293, 16295; KEGG R03968; MetaNetX MNXR100826

5. Isoleucyl-tRNA synthetase, EC 6.1.1.5
   ATP + L-Isoleucine + TRNA(Ile) => AMP + L-Isoleucyl-tRNA(Ile) + Diphosphate  (cytosol)
   Genes: CRv4_Au5_s16_g6096_t1
   KEGG R03656; MetaNetX MNXR100820

6. 3-isopropylmalate dehydrogenase, EC 1.1.1.85
   3-Carboxy-2-hydroxy-4-methylpentanoate + NAD+ => 3-Carboxy-4-methyl-2-oxopentanoate + H+ + NADH  (cytosol)
   Genes: CRv4_Au5_s7_g13944_t1
   Rhea 10894, 10893; KEGG R04426; MetaNetX MNXR100878

7. 2-Oxo-4-methyl-3-carboxypentanoate decarboxylation, EC 1.1.1.85
   3-Carboxy-4-methyl-2-oxopentanoate + H+ => 4-Methyl-2-oxopentanoate + CO2  (cytosol)
   Rhea 25078, 25080; KEGG R01652; MetaNetX MNXR102180

8. 3-isopropylmalate dehydratase, EC 4.2.1.33
   3-Carboxy-2-hydroxy-4-methylpentanoate <=> 2-Isopropylmaleate + H2O  (cytosol)
   Genes: CRv4_Au5_s1_g1060_t1 and CRv4_Au5_s6_g12448_t1
   Rhea 10679, 10677; KEGG R04001; MetaNetX MNXR100827

9. Ketol-acid reductoisomerase,  3-Hydroxy-3-methyl-2-oxobutanoic acid forming, EC 1.1.1.86, 5.4.99.3
   (S)-2-Acetolactate <=> 3-Hydroxy-3-methyl-2-oxobutanoic acid  (chloroplast)
   Genes: CRv4_Au5_s10_g343_t1
   Rhea 31256, 31258; KEGG R05071; MetaNetX MNXR100906

10. Ketol-acid reductoisomerase, (R)-2,3-Dihydroxy-3-methylbutanoate forming, EC 1.1.1.86
   3-Hydroxy-3-methyl-2-oxobutanoic acid + H+ + NADPH => (R)-2,3-Dihydroxy-3-methylbutanoate + NADP+  (chloroplast)
   Genes: CRv4_Au5_s10_g343_t1
   Rhea 31139, 31140; KEGG R04440; MetaNetX MNXR100904

11. Dihydroxy-acid dehydratase, 3-Methyl-2-oxobutanoate, chloroplast, EC 4.2.1.9
   (R)-2,3-Dihydroxy-3-methylbutanoate => 3-Methyl-2-oxobutanoate + H2O  (chloroplast)
   Genes: CRv4_Au5_s4_g11753_t1
   Rhea 24810, 24811; KEGG R04441; MetaNetX MNXR97358

12. Leucyl-tRNA synthetase, EC 6.1.1.4
   ATP + L-Leucine + TRNA(Leu) => AMP + L-Leucyl-tRNA(Leu) + Diphosphate  (cytosol)
   Genes: CRv4_Au5_s13_g4634_t1 or CRv4_Au5_s6_g13269_t1
   KEGG R03657; MetaNetX MNXR101053

13. Threonine ammonia-lyase, EC 4.3.1.19
   L-Threonine => 2-Oxobutanoate + Ammonium  (chloroplast)
   Genes: CRv4_Au5_s2_g8272_t1
   Rhea 22108, 22111; KEGG R00996; MetaNetX MNXR104714

14. Acetolactate synthase, 2-Aceto-2-hydroxybutanoate forming, EC 2.2.1.6
   2-(alpha-Hydroxyethyl)thiamine diphosphate + 2-Oxobutanoate => (S)-2-Aceto-2-hydroxybutanoate + Thiamine diphosphate  (chloroplast)
   Genes: CRv4_Au5_s23_g9893_t1 and CRv4_Au5_s29_g10106_t1
   Rhea 33693, 33694; KEGG R04673; MetaNetX MNXR95215

15. Ketol-acid reductoisomerase, EC 1.1.1.86, 5.4.99.3
   (S)-2-Aceto-2-hydroxybutanoate <=> (R)-3-Hydroxy-3-methyl-2-oxopentanoate  (chloroplast)
   Genes: CRv4_Au5_s10_g343_t1
   Rhea 25406, 25405; KEGG R05069; MetaNetX MNXR100903

16. Ketol-acid reductoisomerase, (R)-2,3-Dihydroxy-3-methylpentanoate forming, EC 1.1.1.86
   (R)-3-Hydroxy-3-methyl-2-oxopentanoate + H+ + NADPH => (R)-2,3-Dihydroxy-3-methylpentanoate + NADP+  (chloroplast)
   Genes: CRv4_Au5_s10_g343_t1
   KEGG R05068; MetaNetX MNXR100905

17. Dihydroxy-acid dehydratase, chloroplast, EC 4.2.1.9
   (R)-2,3-Dihydroxy-3-methylpentanoate => (S)-3-Methyl-2-oxopentanoate + H2O  (chloroplast)
   Genes: CRv4_Au5_s4_g11753_t1
   Rhea 27694, 27696; KEGG R05070; MetaNetX MNXR97359

18. Valyl-tRNA synthetase, EC 6.1.1.9
   ATP + TRNA(Val) + L-Valine => AMP + Diphosphate + L-Valyl-tRNA(Val)  (cytosol)
   Genes: CRv4_Au5_s12_g3806_t1 or CRv4_Au5_s7_g14442_t1
   KEGG R03665; MetaNetX MNXR105186

19. Valine---tRNA ligase, chloroplast, EC 6.1.1.9
   ATP + TRNA(Val) + L-Valine => AMP + Diphosphate + L-Valyl-tRNA(Val)  (chloroplast)
   Genes: CRv4_Au5_s12_g3806_t1 or CRv4_Au5_s7_g14442_t1
   KEGG R03665; MetaNetX MNXR105186

Subsystem: Valine, leucine and isoleucine biosynthesis